The mevalonate pathway responsible for the biosynthesis of CoQ10
Disorders of Human Coenzyme Q10 Metabolism: An Overview. Iain Hargreaves, et al. Int J Mol Sci. 2020 Sep;21(18):6695. PMC7555759, F3

Schematic of the mevalonate pathway responsible for the biosynthesis of CoQ10. Solid arrows represent single biosynthetic reactions; Dashed arrows represent multiple biosynthetic reactions.
